Organism: Opitutus terrae (strain DSM 11246 / JCM 15787 / PB90-1)

Member: Uronate isomerase, gene uxaC (Oter_4293), UniProt B1ZP77, EC 5.3.1.12
  D-glucuronate = D-fructuronate [RHEA:13049]
  aldehydo-D-galacturonate = keto-D-tagaturonate [RHEA:27702]
  Evidence for the pathway: by sequence model

Pathway: pentose and glucuronate interconversion (carbohydrate metabolism) in Opitutus terrae (strain DSM 11246 / JCM 15787 / PB90-1).
